Inadequate DNA repair leads to Increase, Chromosomal aberrations
Key event relationship 1912, AOP-Wiki
Upstream event: Inadequate DNA repair
Downstream event: Increase, Chromosomal aberrations

Taxa (evidence): rat (low), mouse (low), human (low)
Life stages: All life stages (low)
Sex: Unspecific (low)

Part of:
- Deposition of energy leading to lung cancer (AOP 272)
- Oxidative DNA damage leading to chromosomal aberrations and mutations (AOP 296)
- Deposition of energy leading to occurrence of cataracts (AOP 478)
- Bulky DNA adducts leading to chromosomal aberrations and mutations (AOP 644)

Description:
Cells are exposed to many insults, both endogenous and exogenous, that may cause damage to their DNA. In response to this constant threat, cells have accordingly evolved many different pathways for repairing DNA damage (Pfeiffer & Goedecke, 2000; Hoeijmakers, 2001; Jeggo & Markus, 2015; Rode et al., 2016). When confronted with double strand breaks (DSBs), there are two common repair pathways employed by the cell: homologous recombination (HR) and non-homologous end-joining (NHEJ). In HR, a homologous sequence on the sister chromatid is used as a template, ensuring that no sequence information is lost over the course of repair (Ferguson & Alt, 2001; van Gent et al., 2001; Hoeijmakers, 2001; Jeggo & Markus, 2015; Schipler & Iliakis, 2013; Venkitaraman, 2002). However, this method of DNA repair may result in a loss of an allele leading to heterozygosity. This may occur if a non-homologous chromosome with an erronous sequence is used as the template instead of the homologous chromosome, thus leading to a loss of genetic information (Ferguson & Alt, 2001). Despite this possible error, HR is generally considered to be one of the more accurate methods of DNA repair because it does make use of a template (van Gent et al., 2001; Schipler & Iliakis, 2013; Venkitaraman, 2002) . NHEJ, however, does not use a template and is generally described as being error-prone. This repair process allows for the direct religation of broken DNA ends without using template DNA as a guide (van Gent et al., 2001; Ferguson & Alt, 2001; Hoeijmakers, 2001; Venkitaraman, 2002; Schipler & Iliakis, 2013; Jeggo & Markus, 2015; Rode et al., 2016). In lieu of a template, NHEJ utilizes rapid repair kinetics to religate the broken ends before they have time to diffuse away from each other (Schipler & Iliakis, 2013), thus fitting two ‘sticky’ DNA ends back together (Danford, 2012). There is not, however, an inherent quality control check; as such, sections of DNA may be gained or lost, or the wrong ends may be rejoined (Schipler & Iliakis, 2013). There are two versions of this error-prone DNA repair: classical or canonical NHEJ (c-NHEJ), and alternative NHEJ (alt-NHEJ) (Schipler & Iliakis, 2013). It is not well understood when or why one pathway is selected over another (Venkitaraman, 2002; Schipler & Iliakis, 2013). It has been proposed that the phase of the cell cycle may influence repair pathway choice (Ferguson & Alt, 2001; Vodicka et al., 2018); for instance, HR is generally more common than NHEJ when sister chromatids are available in S and G2 phases of the cell cycle (Hoeijmakers, 2001; Venkitaraman, 2002). If both HR and c-NHEJ are compromised, alt-NHEJ, which is slower and more error-prone than c-NHEJ, is thought to be the stand-by repair mechanism (Schipler & Iliakis, 2013). As BRCA2 is involved in both the NHEJ and HR repair pathways, it has recently been observed in BRCA2 deficient cells that single-strand annealing (SSA) may be triggered (Han et al. 2017).
If these repair processes are not able to properly and adequately repair the DNA, this may lead to the formation of chromosomal aberrations (CAs). CAs are defined as abnormalities in the chromosome structure, often due to losses or gains of chromosome sections or the entire chromosomes itself (van Gent et al., 2001; Durante & Cucinotta, 2008). These abnormalities can take many different forms and can be classified according to several different schemes. CAs can be defined as breaks, which occur when DSBs are not rejoined, or as exchanges, where the presence of multiple DSBs results in misrejoining of the DNA ends (Danford, 2012; Registre et al., 2016). CA classes can be further subdivided into chromosome-type aberrations (CSAs) that affect both sister chromatids, and chromatid-type aberrations (CTAs), affecting only one chromatid (Danford, 2012) . Examples of CSAs include chromosome-type breaks, centric ring chromosomes, and dicentric chromosomes (which have two centromeres), while CTAs refer to chromatid-type breaks and chromatid exchanges (Hagmar et al., 2004; Bonassi et al., 2008). Other types of CAs that may occur include micronuclei (MN; small nucleus-like structures containing chromosome fragments enclosed by a nuclear membrane (Fenech & Natarajan, 2011; Doherty et al., 2016)), nucleoplasmic bridges (NPBs; a stretch of chromatin enclosed by a nuclear membrane that is attached to two centromeres (Fenech & Natarajan, 2011; Russo et al., 2015)), nuclear buds (NBUDs; a MN that is still connected to the nucleus by nucleoplasmic material (Fenech & Natarajan, 2011)), and copy number variants (CNVs; base pair to megabase pair deletions or duplications of chromosomal segments (Russo et al., 2015)). CAs may also be classified as stable aberrations (translocations, inversions, insertions and deletions) and unstable aberrations (dicentric chromosomes, acentric fragments, centric rings and MN) (Hunter & Muirhead, 2009; Qian et al., 2016).

Evidence collection:
The strategy for collating the evidence to support the relationship is described in Kozbenko et al 2022. Briefly, a scoping review methodology was used to prioritize studies based on a population, exposure, outcome, endpoint statement.

Weight of evidence:
Overall Weight of Evidence: Low

Biological plausibility:
There is strong biological plausibility for a relationship between inadequate repair of DNA damage and a corresponding increase in CAs. This is evident in a variety of reviews on the topic (van Gent et al., 2001; Hoeijmakers, 2001; Povirk, 2006; Weinstock et al., 2006; Lieber et al., 2010; Rode et al., 2016).
The two most common methods used to repair DSBs, which are one of the most dangerous types of DNA lesions, are HR and NHEJ. Mechanisms for these two methods of DNA repair are well-established and have been thoroughly reviewed (Van Gent et al. 2001; Hoeijmakers 2001; Lieber et al. 2010; Jeggo and Markus 2015; Sishc and Davis 2017). Briefly, HR requires a template DNA strand to repair damage and thus facilitates the invasion of the damaged strand with matching sequences on homologous chromosomes or sister chromatids (Ferguson and Alt 2001; van Gent et al. 2001; Hoeijmakers 2001; Jeggo and Markus 2015; Schipler and Iliakis 2013; Venkitaraman 2002). Proteins involved in the HR pathway include the RAD50 proteins, MRE11, BRCA1, and BRCA2 (Ferguson and Alt 2001; van Gent et al. 2001; Hoeijmakers 2001; Jeggo and Markus 2015; Venkitaraman 2002). In contrast to this relatively accurate form of DNA repair ( van Gent et al. 2001; Schipler and Iliakis 2013; Venkitaraman 2002), NHEJ is more error-prone. It does not require a template to guide repair, but simply re-ligates broken DNA ends back together (Van Gent et al. 2001; Ferguson and Alt 2001; Hoeijmakers 2001; Lieber et al. 2010; Schipler and Iliakis 2013; Jeggo and Markus 2015; Rode et al. 2016; Sishc and Davis 2017) Proteins used during NHEJ include the DNA-PK complex (encompassing Ku70, Ku80 and DNA-PKcs), and the XRCC4-DNA ligase IV complex (Ferguson & Alt, 2001; van Gent et al., 2001; Hoeijmakers, 2001; Jeggo & Markus, 2015; Sishc & Davis, 2017).Interestingly, NHEJ is used in the biological V(D)J recombination process because its error-prone mechanism allows immune cells to develop a wide range of unique receptors for antigen detection (Ferguson & Alt, 2001; van Gent et al., 2001; Lieber, 2010).
Damaged DNA in the form of DSBs can follow three possible outcomes: the DSB is rejoined accurately, with no changes made to the genome; the DSB is left unrepaired and the broken ends diffuse away from each other; or the DSB is repaired incorrectly such that the repaired version is different from the original version (Danford, 2012). These latter two errors in repair (the complete absence of repair or inaccurate repair) could arise due to interruptions to the repair process that allow time for the broken ends to move away from each other before they can be rejoined, mis-rejoining of the wrong DNA ends, or post-repair alterations that modify the junction point and lead to nucleotide losses (Schipler and Iliakis 2013). Unrepaired DSBs are the direct origin of micronuclei and unrepaired chromosomes correlated with radiosensitivity (Foray et al., 2016). Errors occurring during repair may be particularly detrimental if they interrupt or modify key genes, or if chromosome structures are created that cannot undergo proper mitosis (Schipler and Iliakis 2013).
The classic model of CA formation has centered around misrepair of DSBs. Exposing DNA to an endogenous or exogenous DSB-inducing agent directly results in DSBs, which may either persist or be misrepaired by inadequate repair mechanisms; in the event of this erroneous repair, CAs often eventually result (Bignold, 2009; Danford, 2012; Schipler & Iliakis, 2013) . Another model has been proposed that suggests CAs may actually be due to failure of enzymes that tether the DNA strands during the repair of enzyme-induced breaks in the DNA; the various pathways in the cell would likely employ assorted tethering enzymes. The numerous types of CAs would thus result from different kinds of tethering errors (Bignold 2009).
The type of CA that results may be dependent on the timing of inadequate repair. For example, DSBs may result in CSAs or CTAs depending on when during the cell cycle the DSB was incurred. DSBs that are not repaired before DNA duplication in the S-phase will be replicated and result in CTAs. If DSBs are incurred after the S-phase and are improperly repaired, CSAs will result (Danford, 2012; Registre et al., 2016; Vodicka et al., 2018). Similarly, CNVs are thought to be induced during the DNA replication phase. DNA replication stops can also be problematic for repair. Although the mechanism is not well studied, it has been suggested that stress during replication, in particular stalling replication forks, prompt microhomology-mediated mechanisms to overcome the replication stall, which often results in duplications or deletions. Two models that have been proposed to explain this mechanism include the Fork Stalling and Template Switching (FoSTeS) model, and the Microhomology-Mediated Break-Induced Replication (MMBIR) model (Lee et al. 2007; Hastings et al. 2009; Arlt et al. 2012; Arlt et al. 2014; Wilson et al. 2015).
The type of CA may also be dependent on the type of erroneous repair that occurs. Deletions or chromosome breaks may occur when DSBs are left unrepaired (Danford 2012). Deletions may also occur when nucleotides are removed at the junctions (Schipler and Iliakis 2013) or when the wrong DNA ends are religated (Venkitaraman 2002). Ligation of the incorrect ends of DNA DSBs may also lead to translocations or dicentrics (Ferguson & Alt, 2001; Lieber, 2010; Povirk, 2006; Venkitaraman, 2002). This type of error may occur when there are two or more DSBs in close proximity to each other that are misrejoined, thus resulting in the exchange of genetic material between two chromosomes (Ferguson and Alt 2001; Povirk 2006). NHEJ has been shown to play a significant role in the generation of chromosomal exchanges ( Lieber 2010; Povirk 2006; Weinstock et al. 2006). Evidence for this comes from analysis of breakpoint junctions, which typically have little to no chromosomal homology when NHEJ repair is used (Povirk 2006; Weinstock et al. 2006); this was demonstrated in studies using translocation reporters (reviewed in Weinstock et al., 2006). There are, however, two types of NHEJ. c-NHEJ has been shown to suppress exchanges (Simsek and Jasin 2010) , which may be due to its relatively rapid repair kinetics (Schipler and Iliakis 2013). Chromosomal exchanges are thus suggested to originate more often from alt-NHEJ (Simsek and Jasin 2010; Zhang and Jasin 2011; Schipler and Iliakis 2013) .
NHEJ is also thought to mediate the formation of other types of CAs. Based on analysis of breakpoint junctions in lung adenocarcinoma samples where reciprocal inversions were found between genes RET and KIF5B/CCDC6, the majority of the inversions were thought to be induced by NHEJ (Mizukami et al. 2014). Chromothripsis, which refers to a single event that results in a massive number of CAs localized to a single or very few chromosomes (Russo et al. 2015; Leibowitz et al. 2015; Rode et al. 2016), may also be linked to NHEJ. The single catastrophic event sparking chromothripsis likely induces a large quantity of DSBs, essentially shattering the chromosome(s). These DSBs are then processed mainly by the error-prone NHEJ, which results in a large number of CAs, including chromosomal rearrangements, CNVs, and loss of heterozygosity (Leibowitz et al. 2015; Rode et al. 2016).
Fusing two broken chromosomes may lead to the formation of dicentric chromosomes, which are characterized by the presence of two centromeres. Dicentrics may also be formed by telomere-to-telomere end fusions (Fenech and Natarajan 2011; Rode et al. 2016). Telomeres, composed of TTAGGG repeats, are important structures that protect the ends of chromosomes and ensure accurate replication (Ferguson and Alt 2001; Hoeijmakers 2001; Vodicka et al. 2018); these nucleoprotein structures are shortened (Vodicka et al. 2018) by approximately 100 base pairs after each division, and are only replenished in cell types expressing the enzyme telomerase (Hoeijmakers 2001). If the telomeres become critically short, they can be mistaken for broken DNA ends by DNA repair machinery, and thus may be ‘repaired’ by fusing the ends of two chromosomes together (Ferguson and Alt 2001; Vodicka et al. 2018).
Dicentrics can also contribute to other types of CAs. During mitosis, the two centromeres of a dicentric chromosome may be pulled to opposite ends of the cell by mitotic spindle (Ferguson and Alt 2001; Fenech and Natarajan 2011; Leibowitz et al. 2015; Rode et al. 2016). Because the ends of the chromosomes are fused, this can lead to the formation of an anaphase chromatin bridge between the daughter cells (Russo et al. 2015; Leibowitz et al. 2015; Rode et al. 2016). If this bridge persists beyond anaphase, it may become enclosed in a nucleoplasmic membrane along with the nucleus, thus generating a NPB (Fenech and Natarajan 2011). Eventually, however, these bridges do break (Ferguson and Alt 2001; Fenech and Natarajan 2011; Russo et al. 2015; Leibowitz et al. 2015; Rode et al. 2016); the break is nearly always uneven, meaning that one daughter cell will be missing genetic material and one will have extra genetic material (Fenech and Natarajan 2011). These fragments, with their ‘sticky’ ends from the break, may further propagate the formation of CAs by being ligated inappropriately to another chromosome. Thus the cycle, known as the breakage-fusion-bridge (BFB) cycle, is propagated and further contributes to chromosomal instability (Ferguson and Alt 2001; Fenech and Natarajan 2011; Russo et al. 2015; Leibowitz et al. 2015; Rode et al. 2016) .
MN may also be formed during this BFB cycle. When the anaphase bridges break, the remaining chromosome fragments may be packaged by a nuclear membrane into its own mini nucleus, thus, forming an MN. MN may also enclose acentric chromosome fragments, chromatid fragments, or even entire chromosomes that were not properly segregated during mitosis (Fenech and Natarajan 2011; Doherty et al. 2016). Similar to MN in structure are NBUDs; the only difference between these two structures is that NBUDs are still attached to the nucleus by nucleoplasmic material. A NBUD is formed if there is amplified DNA that needs to be removed; this amplified material is often segregated from the other DNA at the periphery of the nuclear membrane and excluded from the nucleus by budding, resulting in a NBUD. Additionally, NBUDs may also result from NPB breakages (Fenech and Natarajan 2011).

Empirical evidence:
There is moderate empirical evidence supporting the relationship between inadequate DNA repair and the frequency of CAs. The evidence presented below is summarized in table 6, here (click link). Several reviews discuss evidence that associates these two events (Ferguson and Alt 2001; van Gent et al. 2001; Sishc and Davis 2017; Venkitaraman 2002). Overall, however, there is weak empirical evidence available supporting a dose and incidence concordance, little empirical evidence supporting a temporal concordance, and strong empirical evidence supporting essentiality for this KER.
Dose and Incidence Concordance
There is weak empirical evidence available that directly examines the dose and incidence concordance between DNA repair and CAs within the same study. There are, however, studies that use an ionizing radiation stressor to examine dose concordance of either inadequate DNA repair in response to radiation exposure, or CA frequencies in response to irradiation. In an analysis that amalgamated results from several different studies conducted using in vitro experiments, the rate of DSB misrepair was revealed to increase in a dose-dependent fashion from 0 - 80 Gy (Mcmahon et al. 2016). Similarly, there was a clear correlation between radiation dose (i.e., increasing amounts of energy deposition) between 0 - 10 Gy and different clastogenic endpoints (Thomas et al. 2003; Tucker et al. 2005A; George et al. 2009; Arlt et al. 2014; Balajee et al. 2014; Lin et al. 2014; Suto et al. 2015; Mcmahon et al. 2016) . Overall, this suggests that exposure to radiation may increase both inadequate repair of DNA damage and the frequency of CAs in a dose-dependent fashion. More studies, however, are required to better assess the dose and incidence concordance of this KER.
Temporal Concordance
Temporal concordance between inadequate DNA repair and CA frequency is not well established. One study using cells pretreated with a DNA-PK inhibitor and irradiated with gamma rays found that DNA repair and MN were evident when they were assessed at 3 hours post-irradiation and 24 hours post-irradiation, respectively (Chernikova et al. 1999). This study does therefore suggest that there may be temporal concordance between these two events. Other radiation-based studies examining these two events separately, however, do not provide clear evidence of temporal concordance between DNA repair and CA frequency.
Essentiality
Numerous studies demonstrate that simply knocking-out one gene involved in DNA repair, without any other added stressor, is enough to increase the frequency of CAs in several types of cells (Karanjawala et al. 1999; Patel et al. 1998; Wilhelm et al. 2014). Further strengthening this relationship, addition of a DSB-inducing stressor to these DNA repair knock-out cells also significantly increases CA levels relative to wild-type cells receiving the same treatment (Cornforth and Bedford 1985; Simsek and Jasin 2010; Lin et al. 2014; Mcmahon et al. 2016). Essentiality is also supported by looking at patients with the recessive genetic disorder ataxia-telangiectasia (AT), in which mutations in the gene encoding the ATM protein results in defects in DNA damage repair signaling. One recent study showed that in comparison to control patients, patients with AT had increased levels of several types of CAs. Upon exposure to a DSB-inducing stressor such as ionizing radiation, these patients showed further increases in these aberrations as well as a significant increase in the levels of complex aberrations as compared to controls (Bucher et al. 2021).
Inhibitor studies have also found similar results. Two strains of wild-type cells that were treated with hydroxyurea, which is known to inhibit DNA repair, both had increased CAs relative to untreated wild-type cells (Wilhelm et al. 2014). Similarly, immortalized myeloid cell lines, cells from patients with myeloid leukemia, and cells from healthy donors were all found to have dose-dependent decreases in ligation efficiency after being treated with increasing doses of antibodies against various NHEJ proteins (Heterodimer et al. 2002). In addition, cells that were pretreated with DNA-PK inhibitor wortmannin prior to being irradiated were found to have not only increased levels of MN, but also decreased rates of DNA rejoining (Chernikova et al. 1999). A study by White et al. (2010) reported similar results under ATM and DNA-PK inhibition, where IR-exposed human lung cells treated for 1 hour with a reversible inhibitor of either enzyme exhibited an elevated level of CAs at all tested doses of IR, compared to the non-inhibited, IR-exposed cells 48 hours post-exposure. These findings demonstrated that even a transient inhibition of ATM or DNA-PK can sufficiently disrupt DNA damage repair and lead to CAs (White et al., 2010).
Functional defects in the factors involved in NER due to mutations or knock-down/out have shown concordant results that are supportive of this KER. For example, UV61 Chinese hamster ovary cells (homogolous to human Cockayne syndrome group B cells), which have a defective ERCC6 gene, are incapable of repairing UV-induced cyclobutane pyrimidine dimers due to the compromised transcription-coupled NER (TCR). Following UV exposure, a significantly higher percentage of TCR-defective UV61 cells contained CAs than another Chinese hamster ovary cell line that is TCR-proficient (Proiettis de Santis et al., 2001). Down-regulation of xeroderma pigmentosum group A–complementing protein (XPA) by RNA interference (RNAi) in human bladder cancer cells was observed to significantly increase the baseline frequency of MN, nucleoplasmic bridges, and nuclear buds, while overexpression of XPA by transfection in the same cell line reduced these levels below that in the control cells (Zhi et al., 2017). Both studies support the essentiality of inadequate repair in the occurrence of chromosomal aberrations.
A rescue experiment provided further evidence of the essential role DNA repair plays in relation to CA frequencies. Inhibition of NHEJ through knocking out either Ku70 or Xrcc4 resulted in higher CA frequencies in the form of translocations; when Xrcc4 was transiently expressed in Xrcc4-/- cells, translocations were significantly decreased by 5-fold(Simsek and Jasin 2010) . This provides strong evidence that the NHEJ repair pathway plays an important role in the formation of CAs, specifically translocations.

Uncertainties and inconsistencies:
Uncertainties in this KER are as follows:
- In an experiment using both wild-type and Ku70-/- cells, knock-down of alt-NHEJ protein CtIP resulted in significantly decreased translocations in both cell types. When CtIP expression was rescued, translocation frequencies in these cells also returned to normal levels. This however, is opposite to results obtained in a similar study, where knock-out of Ku70 or Xrcc4 led to increased translocation frequency, and Xrcc4 rescue experiments resulted in decreased translocations (Simsek and Jasin 2010). It should be noted that alt-NHEJ is thought to be the major repair pathway responsible for generating translocations (Simsek and Jasin 2010; Zhang and Jasin 2011; Schipler and Iliakis 2013).
- There is currently discussion regarding the accuracy of HR relative to NHEJ. Traditionally HR has been considered the more accurate type of DNA repair, while NHEJ is classically described as error-prone. There is emerging evidence, however, suggesting that HR may in fact be a mutagenic process. Evidence supporting HR as an error-prone repair pathway has been reviewed (Guirouilh-barbat et al. 2014).

Known modulating factors:
DNA repair is a modulating factor in this KER. The progression from “Inadequate DNA repair” to “Increase, Chromosomal aberrations” only occurs when "Increase, DNA strand breaks" (KE 1635) precedes "Inadequate DNA repair", which indicates that DNA strand breaks could not be repaired.

Quantitative understanding:
Quantitative understanding of this linkage is lacking. Most data are derived from studies that examined DSB misrepair rates or CA rates in response to a radiation stressor. In terms of inadequate DNA repair, the rate of DSB misrepair was found to be approximately 10 - 15% at 10 Gy of radiation (Lobrich et al. 2000); this rate increased to 50 - 60% at a radiation exposure of 80 Gy (Kuhne et al. 2000; Lobrich et al. 2000; Mcmahon et al. 2016). It is not known, however, how this rate of inadequate repair directly relates to CA frequency. Overall, more studies are required that directly assess this relationship.

Response-response relationship:
Studies directly examining the response-response relationship between inadequate repair and CA frequency are lacking. One study examined both DNA repair and CA frequency in cells exposed to DNA-PK inhibitor wortmannin. There was a negative, approximately linear relationship between DNA repair and increasing wortmannin dose, and a positive, approximately linear relationship between MN frequency and increasing wortmannin dose; this suggests that as adequate DNA repair declines, CA frequency increases (Chernikova et al. 1999). More studies are required, however, that directly quantify the response-response relationship between inadequate DNA repair and CAs.

Time scale:
The time scale between inadequate DNA repair and the increased frequency of CAs has not been well-established. Most data come from studies that assess only one of these events in relation to a radiation stressor rather than assessing the timing of the events relative to each other. More studies are thus required that directly assess this relationship.

Feedback loops:
Not identified.

Taxonomic applicability:
This KER is plausible in all life stages, sexes, and organisms with chromosomes. The majority of the evidence is from in vitro fetal human male models. No in vivo evidence was found to support the relationship.

References:
Arlt, M.F. et al. (2014), "NIH Public Access", 55(2):103–113. doi:10.1002/em.21840.
Arlt, M.F., T.E. Wilson & T.W. Glover (2012), "Replication Stress and Mechanisms of CNV Formation.", Curr. Opin. Genet. Dev. 22(3):204–210. doi:10.1016/j.gde.2012.01.009.
Balajee, A.S. (2014), "Multicolour FISH analysis of ionising radiation induced micronucleus formation in human lymphocytes.", Mutagenesis, 29(6):447–455. doi:10.1093/mutage/geu041.
Bignold, L.P. (2009), "Mechanisms of clastogen-induced chromosomal aberrations : A critical review and description of a model based on failures of tethering of DNA strand ends to strand-breaking enzymes.", Mutat. Res. 681:271–298. doi:10.1016/j.mrrev.2008.11.004.
Bonassi, S. (2008), "Chromosomal aberration frequency in lymphocytes predicts the risk of cancer: results from a pooled cohort study of 22 358 subjects in 11 countries.", Carninogenesis, 29(6):1178–1183. doi:10.1093/carcin/bgn075.
Bucher, M. et al., (2021), Analysis of chromosomal aberrations and γH2A.X foci to identify radiation-sensitive ataxia-telangiectasia patients., Mutat Res., Jan-Feb;861-862
Chernikova, S.B., R.L. Wells & M.M. Elkind (1999), "Wortmannin Sensitizes Mammalian Cells to Radiation by Inhibiting the DNA-Dependent Protein Kinase-Mediated Rejoining of Double-Strand Breaks.", Radit. Res. 151(2):159–166. doi: 10.2307/3579766.
Cornforth, M. & J. Bedford (1985), "On the Nature of a Defect in Cells from Individuals with Ataxia-Telangiectasia.", Science 227(4694):1589–1591. doi:10.1126/science.3975628.
Danford, N. (2012), "The Interpretation and Analysis of Cytogenetic Data.", Methods Mol. Biol. 817:93-120, doi:10.1007/978-1-61779-421-6.
Doherty, A., S.M. Bryce & J.C. Bemis (2016), "The In Vitro Micronucleus Assay.", Elsevier Inc.
Durante, M. and F. Cucinotta. (2008), “Heavy ion carcinogenesis and human space exploration”, Nature Reviews Cancer, Vol.8/6, Nature Portfolio, Berlin, https://doi.org/10.1038/nrc2391.
Fenech, M. & A.T. Natarajan (2011), "Molecular mechanisms of micronucleus, nucleoplasmic bridge and nuclear bud formation in mammalian and human cells. 26(1):125–132. doi:10.1093/mutage/geq052.
Ferguson, D.O. & F.W. Alt (2001), "DNA double strand break repair and chromosomal translocation: Lessons from animal models.", Oncogene, 20(40):5572–5579. doi: 10.1038/sj.onc.1204767.
Foray, N., M. Bourguignon and N. Hamada. (2016), “Individual response to ionizing radiation”, Mutation Research - Reviews in Mutation Research, Vol.770, Elsevier, Amsterdam, https://doi.org/10.1016/j.mrrev.2016.09.001.
van Gent D.C., J.H.J. Hoeijmakers & R. Kanaar (2001), "Chromosomal stability and the DNA double-stranded break connection.", Nat. Rev. Genet. 2(3):196–206. doi:10.1038/35056049.
George, K.A. et al. (2009), "Dose Response of γ Rays and Iron Nuclei for Induction of Chromosomal Aberrations in Normal and Repair-Deficient Cell Lines Dose Response of c Rays and Iron Nuclei for Induction of Chromosomal Aberrations in Normal and Repair-Deficient Cell Lines." Radit. Res., 171(6):752–763. doi:10.1667/RR1680.1.
Guirouilh-barbat, J. et al. (2014), "Is homologous recombination really an error-free process?", Front Genet. 5:175. doi:10.3389/fgene.2014.00175.
Hagmar, L. et al. (2004), "Impact of Types of Lymphocyte Chromosomal Aberrations on Human Cancer Risk: Results from Nordic and Italian Cohorts.", Cancer Res. 64(6):2258–2263. doi: 10.1158/0008-5472.CAN-03-3360.
Han, J., Ruan, C., Huen, M.S.Y. et al. (2017) “BRCA2 antagonizes classical and alternative nonhomologous end-joining to prevent gross genomic instability”. Nat Commun 8, 1470 https://doi.org/10.1038/s41467-017-01759-y.
Hastings, P.J., G. Ira & J.R. Lupski (2009), "A Microhomology-Mediated Break-Induced Replication Model for the Origin of Human Copy Number Variation.", 5(1). doi:10.1371/journal.pgen.1000327.
Heterodimer, K. et al. (2002), "Myeloid Leukemias Have Increased Activity of the Nonhomologous End-Joining Pathway and Concomitant DNA Misrepair that Is Dependent on the Ku70/86 Heterodimer.", Cancer Res. 62(10):2791-7.
Hunter, N. & C.R. Muirhead (2009), "Review of relative biological effectiveness dependence on linear energy transfer for low-LET radiations Review of relative biological effectiveness dependence.", J. Radiol. Prot. doi:10.1088/0952-4746/29/1/R01.
Jeggo, P.A. & L. Markus (2015), "How cancer cells hijack DNA double-strand break repair pathways to gain genomic instability.", Biochem. J., 471(1):1–11. doi:10.1042/BJ20150582.
Karanjawala, Z.E. et al. (1999), "The nonhomologous DNA end joining pathway is important for chromosome stability in primary fibroblasts.", Curr. Biol. 9(24):1501-4. doi: 10.1016/S0960-9822(00)80123-2.
Kozbenko, T. et al. (2022), “Deploying elements of scoping review methods for adverse outcome pathway development: a space travel case example”, International Journal of Radiation Biology, 1–12. https://doi.org/10.1080/09553002.2022.2110306
Kuhne, M., K. Rothkamm & M. Lobrich (2000), "No dose-dependence of DNA double-strand break misrejoining following a -particle irradiation.", Int. J. Radiat. Biol. 76(7):891-900
Lee, J.A., C.M.B. Carvalho & J.R. Lupski (2007), "A DNA Replication Mechanism for Generating Nonrecurrent Rearrangements Associated with Genomic Disorders.", Cell. 131(7):1235–1247. doi:10.1016/j.cell.2007.11.037.
Leibowitz, M.L., C. Zhang & D. Pellman (2015), "Chromothripsis: A New Mechanism for Rapid Karyotype Evolution.", Annu. Rev. Genet. 49:183-211, doi:10.1146/annurev-genet-120213-092228.
Lieber, M.R. et al. (2010), "Nonhomologous DNA End Joining (NHEJ) and Chromosomal Translocations in Humans.", Subcell. Biochem., 50:279-96 doi:10.1007/978-90-481-3471-7.
Lin, Y. et al. (2014), "Differential Radiosensitivity Phenotypes of DNA-PKcs Mutations Affecting NHEJ and HRR Systems following Irradiation with Gamma-Rays or Very Low Fluences of Alpha Particles.", PLoS One. 9(4):2–11. doi:10.1371/journal.pone.0093579.
Lobrich, M. et al. (2000), "Joining of Correct and Incorrect DNA Double-Strand Break Ends in Normal Human and Ataxia Telangiectasia Fibroblasts.", 68(July 1999):59–68. doi:DOI: 10.1002/(SICI)1098-2264(200001)27:1<59::AID-GCC8>3.0.CO;2-9.
Manova, V. & D. Gruszka (2015), "DNA damage and repair in plants - from models to crops.", Front Plant Sci. 6(October):885. doi:10.3389/fpls.2015.00885.
McMahon, S.J. et al. (2016), "Mechanistic Modelling of DNA Repair and Cellular Survival Following Radiation-Induced DNA Damage.", Nat. Publ. Gr.(April):1–14. doi:10.1038/srep33290.
Mizukami, T. et al. (2014), "Molecular Mechanisms Underlying Oncogenic RET Fusion in lung adenocarcinoma", J. Thorac. Oncol. 9(5):622–630. doi:10.1097/JTO.0000000000000135.
Patel, K.J. et al. (1998), "Involvement of Brca2 in DNA Repair.", Mol. Cell. 1(3):347-57. doi: 10.1016/S1097-2765(00)80035-0.
Pfeiffer, P. & W. Goedecke (2000), "Mechanisms of DNA double-strand break repair and their potential to induce chromosomal aberrations.", Mutagenesis 15(4):289-302. doi: http://dx.doi.org/10.1093/mutage/15.4.289.
Povirk, L.F. (2006), "Biochemical mechanisms of chromosomal translocations resulting from DNA double-strand breaks.", DNA Repair (Amst.) 5(9-10):1199–1212. doi:10.1016/j.dnarep.2006.05.016.
Proietti De Santis, L., C. L. Garcia, A. S. Balajee, G. T. Brea Calvo, L. Bassi, & F. Palitti (2001), "Transcription coupled repair deficiency results in increased chromosomal aberrations and apoptotic death in the UV61 cell line, the Chinese hamster homologue of Cockayne's syndrome B", Mutat Res, 485(2): 121–132.
Qian, Q. et al. (2016), "Effects of Ionising Radiation on Micronucleus Formation and Chromosomal Aberrations in Chinese.", Radiat. Prot. Dosimetry 168(2):‌197–203. doi: 10.1093/rpd/ncv290
Registre, M., R. Proudlock & N. Carolina (2016), "The In Vitro Chromosome Aberration Test.", Elsevier Inc. Genetic Toxicology Testing, pp.207-267. doi: 10.1016/B978-0-12-800764-8.00007-0.
Rode, A. et al. (2016), "Chromothripsis in cancer cells: An update.", Int. J. Cancer, 2333:2322–2333. doi:10.1002/ijc.29888.
Russo, A. et al. (2015), "Review Article Genomic Instability: Crossing Pathways at the Origin of Structural and Numerical Chromosome Changes.", Envrion. Mol. Mutagen. 56(7):563-580. doi:10.1002/em.
Schipler, A. & G. Iliakis (2013), "DNA double-strand – break complexity levels and their possible contributions to the probability for error-prone processing and repair pathway choice.", Nucleic Acids Res., 41(16):7589–7605. doi:10.1093/nar/gkt556.
Simsek, D. & M. Jasin (2010), "Alternative end-joining is suppressed by the canonical NHEJ component Xrcc4/ligase IV during chromosomal translocation formation", Nat. Struct. Mol. Bio. 17(4):410–416. doi:10.1038/nsmb.1773.
Sishc, B.J. & A.J. Davis (2017), "The Role of the Core Non-Homologous End Joining Factors in Carcinogenesis and Cancer.", Cancers (Basel), 9(7) pii E81, doi:10.3390/cancers9070081.
Suto, Y. et al. (2015), "Construction of a cytogenetic dose – response curve for low-dose range gamma-irradiation in human peripheral blood lymphocytes using three-color FISH", Mut. Res. / Gen. Tox. and Environ. Mut. 794:32–38.
Thomas, P., K. Umegaki & M. Fenech (2003), "Nucleoplasmic bridges are a sensitive measure of chromosome rearrangement in the cytokinesis-block micronucleus assay.", Mutagenesis, 18(2):187-194, doi:10.1093/mutage/18.2.187.
Tucker, J.D. et al. (2005), "Persistence of Chromosome Aberrations Following Acute Radiation: I, PAINT Translocations, Dicentrics, Rings, Fragments, and Insertions.", Environ. Mol. Mutagen, 45(2-3):229-249. doi:10.1002/em.20090.
Varga, T. & P.D. Aplan (2005), "Chromosomal aberrations induced by double strand DNA breaks.", DNA Repair (Amst). 4(9):1038–1046. doi:10.1016/j.dnarep.2005.05.004.
Venkitaraman, A.R. (2002). "Cancer susceptibility and the Functions of BRCA1 and BRCA2.", Cell 108(2):171–182.
Vodicka, P. et al. (2018), "Genetic variation of acquired structural chromosomal aberrations.", Mutat. Res. Gen. Tox. En. 836(May):13–21. doi:10.1016/j.mrgentox.2018.05.014.
Weinstock, D.M. et al. (2006), "Modeling oncogenic translocations: Distinct roles for double-strand break repair pathways in translocation formation in mammalian cells.", DNA Repair (Amst.) 5(9-10):1065–1074. doi:10.1016/j.dnarep.2006.05.028.
White, J. S., S. Choi, & C. J. Bakkenist (2010), "Transient ATM kinase inhibition disrupts DNA damage-induced sister chromatid exchange", Sci Signal, 3(124): ra44. https://doi.org/10.1126/scisignal.2000758.
Wilhelm, T. et al. (2014), "Spontaneous slow replication fork progression elicits mitosis alterations in homologous recombination-deficient mammalian cells.", Proc. Natl. Acad. Sci. 111(2):763-768. doi:10.1073/pnas.1311520111.
Wilson, J.W. et al. (2015), "The effects of extremely low frequency magnetic fields on mutation induction in mice.", Mutat Res - Fundam Mol Mech Mutagen. 773:22–26. doi:10.1016/j.mrfmmm.2015.01.014.
Zhang, Y. & M. Jasin (2011), "An essential role for CtIP in chromosomal translocation formation through an alternative end-joining pathway.", Nat Publ Gr. 18(1):80–84. doi:10.1038/nsmb.1940.
Zhi, Y., H. Ji, J. Pan, P. He, X. Zhou, H. Zhang, Z. Zhou, & Z. Chen (2017), "Downregulated XPA promotes carcinogenesis of bladder cancer via impairment of DNA repair", Tumour Biol, 39(2): 1010428317691679.